Methionine metabolism

Organism: Cryptosporidium hominis TU502
Source: Library of Apicomplexan Metabolic Pathways (LAMP)

Methionine, an essential amino acid in humans is also essential to all apicomplexans and need to be salvaged from the host. The methionine metabolism pathway in Cryptosporidia is essential for providing S-adenosylmethionine, the methyl group donor in various reactions. A metabolic capability which is present in Plasmodium falciparum and absent in Coccidia including Cryptosporidia is the synthesis of polyamines such as spermine and spermidine. This has been incorporated with methionine metabolism in MPMP (methionine and polyamine metabolism). The genes coding for the enzymes ornithine decarboxylase, arginine decarboxylase and spermine/spermidine synthase are absent in the genomes of Cryptosporidia. Polyamine oxidase and spermine/spermidine N-acetyltransferase (SSAT) enzymes are present in Cryptosporidia genomes as in other Coccidia. The activities of arginine decarboxylase, spermine N-acetyltransferase and spermidine N-acetyltransferase were detected in Cryptosporidium parvum extracts although ornithine decarboxylase was not experimentally detected [1, 2]. This suggests the occurance of back conversion of putrescine from spermine salvaged from host.
List of genes annotated as tRNA-Met in C. hominis genome
Examples of adenosylmethionine-dependent methyltransferases in Cryptosporidium hominis genome

Sources and fates of metabolites:
- substrate Methionine, from Host
- product Adenosine, used in Purine metabolism

Enzymes:
- [methionine synthase] reductase; EC Number: 1.16.1.8; Gene id: Missing in annotation
- S-adenosylmethionine-dependent methyltransferase; EC Number: 2.1.1.-; Gene id: Chro.10303
- Homocysteine S-methyltransferase; EC Number: 2.1.1.10; Gene id: Missing in annotation
- Methionine adenosyl transferase; EC Number: 2.5.1.6; Gene id: Chro.70301
- Adenosylhomocysteinase; EC Number: 3.3.1.1; Gene id: Chro.30017
- Met-tRNA ligase; EC Number: 6.1.1.10; Gene id: Chro.80398
- tRNA binding protein; EC Number: none; Gene id: Chro.40444
- other listed genes: Chro.trn020, Chro.trn021
- DNA (cytosine-5-)-methyltransferase; EC Number: 2.1.1.37; Gene id: Chro.40428
- DNA (cytosine-5-)-methyltransferase; EC Number: 2.1.1.37; Gene id: Chro.50169
